Reaction: 5'-Phospho-[mRNA] + 3 H(+) + N(7)-methyl-GDP = m7G(5')pppR-mRNA + H2O
Mass and charge balanced.
Compounds:
- 5'-Phospho-[mRNA] (MNXM12290; keggC:C20863), C15H26O19P3*3, charge 0, SMILES [*][C@@H]1O[C@H](COP(=O)(O)O[C@H]2[C@@H](O)[C@H]([*])O[C@@H]2COP(=O)(O)O[C@H]2[C@@H](O)[C@H]([*])O[C@@H]2COP(=O)(O)O)[C@@H](O)[C@H]1O
- H(+) (MNXM1; mnx:PROTON), H, charge 1, SMILES [H+]
- N(7)-methyl-GDP (MNXM3884; chebi:63714), C11H15N5O11P2, charge -2, SMILES C[N+]1=CN([C@@H]2O[C@H](COP(=O)([O-])OP(=O)([O-])[O-])[C@@H](O)[C@H]2O)C2=C1C(=O)NC(N)=N2
- m7G(5')pppR-mRNA (MNXM92449; keggC:C02339), C26H42N5O29P5*3, charge 1, SMILES [*][C@@H]1O[C@H](COP(=O)(O)O[C@H]2[C@@H](O)[C@H]([*])O[C@@H]2COP(=O)(O)O[C@H]2[C@@H](O)[C@H]([*])O[C@@H]2COP(=O)(O)OP(=O)(O)OP(=O)(O)OC[C@H]2O[C@@H](N3C=[N+](C)C4=C3N=C(N)NC4=O)[C@H](O)[C@@H]2O)[C@@H](O)[C@H]1O
- H2O (WATER; mnx:WATER), H2O, charge 0, SMILES [H]O[H]

The same reaction in each source database:
- KEGG: m7G(5')pppR-mRNA + H2O <=> N7-Methylguanosine 5'-diphosphate + 5'-Phospho-[mRNA]

Names: 5'-(N7-methylguanosine 5'-triphospho)-[mRNA] N7-methylguanosine-5'-diphosphate phosphohydrolase; 5'-(N(7)-methylguanosine 5'-triphospho)-[mRNA] hydrolase
EC numbers: 3.6.1.62 (5'-(N(7)-methylguanosine 5'-triphospho)-[mRNA] hydrolase)
Source identifiers: KEGG R10815
MetaNetX MNXR114130
